butamben
Xenopus laevis, Comparative Toxicogenomics Database, MeSH C004605

Interactions in context:
- butamben binds to and results in increased activity of NR1I2.L protein (PMID 12198127)
- butamben binds to and results in decreased activity of NR1I2.S protein (PMID 12198127)
